NIS1 (SGD:S000005022)
GO-CAM causal activity model. Organism: Saccharomyces cerevisiae S288C.

Annotated activities:
- NIS1 acts in axial cellular bud site selection [PMID 29074565]
- NIS1 acts in mitotic nuclear division [PMID 11817649]
- NIS1 acts in establishment of protein localization (input RGA1; ends in cellular bud scar) [PMID 29074565]
Other statements:
- NIS1 (located in cell division site) [PMID 25416945]
- NIS1 (located in cellular bud neck septin collar) [PMID 30341817]
- NIS1 (located in cellular bud neck split septin rings) [PMID 30341817]
- NIS1 (located in cellular bud neck) [PMID 11817649]
- NIS1 (located in cellular bud neck) [PMID 27385335]
- NIS1 (located in cellular bud scar) [PMID 25416945]
- NIS1 (located in cellular bud scar) [PMID 30341817]
- NIS1 (located in nucleus) [PMID 11817649]
- NIS1 (located in nucleus) [PMID 30341817]